MNXR97271: Digalactosyldiacylglycerol synthase (n-C18 3)

Reaction: UDP (MNXM1102128) + Digalactosyl-diacylglycerol(n-C18 3) (MNXM147093) = UDP-alpha-D-galactose (MNXM1104754) + 1,2-Diacyl-3-beta-D-galactosyl-sn-glycerol (n-C18 3) (MNXM146475)
Not balanced or not checked.
Compounds:
- UDP (MNXM1102128; chebi:58223), C9H11N2O12P2, charge -3, SMILES O=C1C=CN([C@@H]2O[C@H](COP(=O)([O-])OP(=O)([O-])[O-])[C@@H](O)[C@H]2O)C(=O)N1
- Digalactosyl-diacylglycerol(n-C18 3) (MNXM147093; biggM:dgdg183_6_9_12)
- UDP-alpha-D-galactose (MNXM1104754; chebi:66914), C15H22N2O17P2, charge -2, SMILES O=C1C=CN([C@@H]2O[C@H](COP(=O)([O-])OP(=O)([O-])O[C@H]3O[C@H](CO)[C@H](O)[C@H](O)[C@H]3O)[C@@H](O)[C@H]2O)C(=O)N1
- 1,2-Diacyl-3-beta-D-galactosyl-sn-glycerol (n-C18 3) (MNXM146475; biggM:mgdg183_6_9_12)

The same reaction in each source database:
- BiGG DGDG183_6_9_12 (Digalactosyldiacylglycerol synthase (n-C18 3)): UDP C9H11N2O12P2 + Digalactosyl-diacylglycerol(n-C18 3) = UDPgalactose + 1,2-Diacyl-3-beta-D-galactosyl-sn-glycerol (n-C18 3)
